Reaction catalysed:
- UDP-glucose + [lipopolysaccharide] = UDP + D-glucosyl-[lipopolysaccharide]
Cofactors recorded on its proteins: Mg(2+) (3)
Pathways recorded on its proteins:
- Bacterial outer membrane biogenesis; LPS core biosynthesis (3)

Swiss-Prot proteins (3 in 3 organisms):
- Escherichia coli: waaJ (Q9ZIT6)
- Escherichia coli (strain K12): waaJ (P27129)
- Salmonella typhimurium (strain LT2 / SGSC1412 / ATCC 700720): waaJ (P19817)

This is EC 2.4.1.58, lipopolysaccharide glucosyltransferase I.
Class: Transferases (EC 2.-.-.-) > Glycosyltransferases (EC 2.4.-.-) > Hexosyltransferases (EC 2.4.1.-)
Comments:
- Transfers glucosyl residues to the backbone portion of lipopolysaccharide (cf. EC 2.4.1.44, EC 2.4.1.56 and EC 2.4.1.73).
